# Levobetaxolol hydrochloride (USAN)
KEGG drug D04710
Also called: Betaxon (TN)

Properties
* Formula: C18H29NO3. HCl
* Exact mass: 343.1914
* Mol weight: 343.8887

Efficacy
* Antiglaucoma, beta1-Adrenergic receptor antagonist

Targets
* ADRB1

Pathways of the targets
* Calcium signaling pathway (hsa04020)
* cGMP-PKG signaling pathway (hsa04022)
* cAMP signaling pathway (hsa04024)
* Neuroactive ligand-receptor interaction (hsa04080)
* Adrenergic signaling in cardiomyocytes (hsa04261)

Interactions
* Drug interaction

Class
* Cardiovascular agent
* DG01466  Adrenergic receptor antagonist
* DG01464  beta-Adrenergic receptor antagonist (Beta blocker)
* DG01461  beta1-Adrenergic receptor antagonist

Classification
* Drug groups > Cardiovascular agent > DG01466  Adrenergic receptor antagonist > DG01464  beta-Adrenergic receptor antagonist (Beta blocker) > DG01461  beta1-Adrenergic receptor antagonist
* Target-based classification of drugs > G Protein-coupled receptors > Rhodopsin family > Adrenaline > ADRB1

Comment
* Propranolol derivative

Cross-references
* CAS: 116209-55-3
* PubChem: 47206537
* LigandBox: D04710
